Arsenic (part 16 of 41)
Homo sapiens, Comparative Toxicogenomics Database, MeSH D001151

- [sodium arsenite results in increased abundance of Arsenic] which results in increased expression of GYS1 mRNA (PMID 39836092)
- [[sodium arsenite results in increased abundance of Arsenic] co-treated with [manganese chloride results in increased abundance of Manganese]] results in decreased expression of GZMB mRNA (PMID 39836092)
- trichostatin A inhibits the reaction [Arsenic results in increased expression of GZMB protein] (PMID 32735129)
- [[sodium arsenite results in increased abundance of Arsenic] co-treated with [manganese chloride results in increased abundance of Manganese]] results in decreased expression of H1-0 mRNA (PMID 39836092)
- [sodium arsenite results in increased abundance of Arsenic] which results in decreased expression of H1-0 mRNA (PMID 39836092)
- [sodium arsenite results in increased abundance of Arsenic] which results in decreased expression of H1-10 mRNA (PMID 39836092)
- [sodium arsenite results in increased abundance of Arsenic] which results in decreased expression of H1-3 mRNA (PMID 39836092)
- [[sodium arsenite results in increased abundance of Arsenic] co-treated with [manganese chloride results in increased abundance of Manganese]] results in decreased expression of H1-6 mRNA (PMID 39836092)
- [sodium arsenite results in increased abundance of Arsenic] which results in decreased expression of H1-6 mRNA (PMID 39836092)
- [sodium arsenate results in increased abundance of Arsenic] which results in decreased expression of H19 mRNA (PMID 32525701)
- [[sodium arsenite results in increased abundance of Arsenic] co-treated with [manganese chloride results in increased abundance of Manganese]] results in decreased expression of H2AC12 mRNA (PMID 39836092)
- [sodium arsenite results in increased abundance of Arsenic] which results in decreased expression of H2AC12 mRNA (PMID 39836092)
- [sodium arsenite results in increased abundance of Arsenic] which results in decreased expression of H2AC25 mRNA (PMID 39836092)
- [[sodium arsenite results in increased abundance of Arsenic] co-treated with [manganese chloride results in increased abundance of Manganese]] results in decreased expression of H2AC4 mRNA (PMID 39836092)
- [sodium arsenite results in increased abundance of Arsenic] which results in decreased expression of H2AC4 mRNA (PMID 39836092)
- [sodium arsenate results in increased abundance of Arsenic] which results in decreased expression of H2AC6 mRNA (PMID 32525701)
- [arsenic trichloride results in increased abundance of Arsenic] which results in increased expression of H2AX protein (PMID 35809665)
- benzyloxycarbonylvalyl-alanyl-aspartyl fluoromethyl ketone affects the reaction [Arsenic results in increased expression of H2AX protein] (PMID 31822296)
- [Copper co-treated with [arsenic trichloride results in increased abundance of Arsenic]] results in increased expression of H2AX protein (PMID 35809665)
- HMOX1 protein affects the reaction [Arsenic results in increased expression of H2AX protein] (PMID 35821281)
- ML-792 inhibits the reaction [Arsenic results in increased expression of H2AX protein] (PMID 38723480)
- NFATC3 protein inhibits the reaction [Arsenic results in increased expression of H2AX protein] (PMID 31822296)
- P5091 promotes the reaction [Arsenic results in increased expression of H2AX protein] (PMID 35821281)
- [UNG protein affects the susceptibility to Arsenic] which affects the expression of H2AX protein (PMID 34998823)
- USP7 protein affects the reaction [Arsenic results in increased expression of H2AX protein] (PMID 35821281)
- USP7 protein mutant form affects the reaction [USP7 protein affects the reaction [Arsenic results in increased expression of H2AX protein]] (PMID 35821281)
- [sodium arsenite results in increased abundance of Arsenic] which results in decreased expression of H2AZ2 mRNA (PMID 39836092)
- [[sodium arsenite results in increased abundance of Arsenic] co-treated with [manganese chloride results in increased abundance of Manganese]] results in decreased expression of H2BC17 mRNA (PMID 39836092)
- [sodium arsenite results in increased abundance of Arsenic] which results in decreased expression of H2BC17 mRNA (PMID 39836092)
- [sodium arsenite results in increased abundance of Arsenic] which results in increased expression of H2BC17 mRNA (PMID 39836092)
- [Arsenic co-treated with Nickel] results in increased acetylation of H3-4 protein (PMID 21385672)
- [Arsenic co-treated with Nickel] results in increased methylation of H3-4 protein (PMID 21385672)
- [[sodium arsenite results in increased abundance of Arsenic] co-treated with [manganese chloride results in increased abundance of Manganese]] results in increased expression of H3-5 mRNA (PMID 39836092)
- [sodium arsenite results in increased abundance of Arsenic] which results in increased expression of H3-5 mRNA (PMID 39836092)
- [sodium arsenite results in increased abundance of Arsenic] which results in increased expression of H3C14 mRNA (PMID 39836092)
- [sodium arsenite results in increased abundance of Arsenic] which results in decreased expression of H3C15 mRNA (PMID 39836092)
- [sodium arsenite results in increased abundance of Arsenic] which results in increased expression of H3C4 mRNA (PMID 39836092)
- [[sodium arsenite results in increased abundance of Arsenic] co-treated with [manganese chloride results in increased abundance of Manganese]] results in increased expression of H3C8 mRNA (PMID 39836092)
- [[sodium arsenite results in increased abundance of Arsenic] co-treated with [manganese chloride results in increased abundance of Manganese]] results in decreased expression of H4C1 mRNA (PMID 39836092)
- [sodium arsenite results in increased abundance of Arsenic] which results in decreased expression of H4C1 mRNA (PMID 39836092)
- [[sodium arsenite results in increased abundance of Arsenic] co-treated with [manganese chloride results in increased abundance of Manganese]] results in decreased expression of H6PD mRNA (PMID 39836092)
- [sodium arsenite results in increased abundance of Arsenic] which results in decreased expression of H6PD mRNA (PMID 39836092)
- [sodium arsenite results in increased abundance of Arsenic] which results in decreased expression of HADHB mRNA (PMID 39836092)
- [sodium arsenate results in increased abundance of Arsenic] which results in decreased expression of HAL mRNA (PMID 32525701)
- [[sodium arsenite results in increased abundance of Arsenic] co-treated with [manganese chloride results in increased abundance of Manganese]] results in increased expression of HAP1 mRNA (PMID 39836092)
- [sodium arsenate results in increased abundance of Arsenic] which results in increased expression of HAS2 mRNA (PMID 32525701)
- [[sodium arsenite results in increased abundance of Arsenic] co-treated with [manganese chloride results in increased abundance of Manganese]] results in increased expression of HBEGF mRNA (PMID 39836092)
- [sodium arsenite results in increased abundance of Arsenic] which results in increased expression of HBEGF mRNA (PMID 39836092)
- [[sodium arsenite results in increased abundance of Arsenic] co-treated with [manganese chloride results in increased abundance of Manganese]] results in decreased expression of HBP1 mRNA (PMID 39836092)
- [[sodium arsenite results in increased abundance of Arsenic] co-treated with [manganese chloride results in increased abundance of Manganese]] results in increased expression of HCN2 mRNA (PMID 39836092)
- [sodium arsenite results in increased abundance of Arsenic] which results in increased expression of HCN2 mRNA (PMID 39836092)
- [sodium arsenate results in increased abundance of Arsenic] which results in decreased expression of HCP5 mRNA (PMID 32525701)
- [Arsenic co-treated with WT161] results in decreased expression of HDAC6 protein (PMID 36861143)
- [[sodium arsenite results in increased abundance of Arsenic] co-treated with [manganese chloride results in increased abundance of Manganese]] results in decreased expression of HDAC6 mRNA (PMID 39836092)
- [sodium arsenite results in increased abundance of Arsenic] which results in decreased expression of HDAC6 mRNA (PMID 39836092)
- [sodium arsenite results in increased abundance of Arsenic] which results in increased expression of HDDC2 mRNA (PMID 39836092)
- [sodium arsenate results in increased abundance of Arsenic] which results in decreased expression of HDDC3 mRNA (PMID 32525701)
- [[sodium arsenite results in increased abundance of Arsenic] co-treated with [manganese chloride results in increased abundance of Manganese]] results in decreased expression of HEATR6 mRNA (PMID 39836092)
- [sodium arsenite results in increased abundance of Arsenic] which results in decreased expression of HEATR6 mRNA (PMID 39836092)
- [[sodium arsenite results in increased abundance of Arsenic] co-treated with [manganese chloride results in increased abundance of Manganese]] results in decreased expression of HECW2 mRNA (PMID 39836092)
- [sodium arsenite results in increased abundance of Arsenic] which results in decreased expression of HECW2 mRNA (PMID 39836092)
- [[sodium arsenite results in increased abundance of Arsenic] co-treated with [manganese chloride results in increased abundance of Manganese]] results in decreased expression of HEG1 mRNA (PMID 39836092)
- [sodium arsenite results in increased abundance of Arsenic] which results in decreased expression of HEG1 mRNA (PMID 39836092)
- [[sodium arsenite results in increased abundance of Arsenic] co-treated with [manganese chloride results in increased abundance of Manganese]] results in decreased expression of HELLS mRNA (PMID 39836092)
- HEMK2 gene polymorphism results in increased methylation of Arsenic (PMID 23665909)
- HEMK2 protein affects the susceptibility to Arsenic (PMID 21193388)
- HEMK2 protein polymorphism affects the metabolism of Arsenic (PMID 27637898)
- HEMK2 protein results in decreased susceptibility to Arsenic (PMID 25997655)
- [[sodium arsenite results in increased abundance of Arsenic] co-treated with [manganese chloride results in increased abundance of Manganese]] results in decreased expression of HERC2 mRNA (PMID 39836092)
- [sodium arsenite results in increased abundance of Arsenic] which results in decreased expression of HERC2 mRNA (PMID 39836092)
- [sodium arsenite results in increased abundance of Arsenic] which results in decreased expression of HERC2P2 mRNA (PMID 39836092)
- [[sodium arsenite results in increased abundance of Arsenic] co-treated with [manganese chloride results in increased abundance of Manganese]] results in increased expression of HERC3 mRNA (PMID 39836092)
- [sodium arsenite results in increased abundance of Arsenic] which results in increased expression of HERC3 mRNA (PMID 39836092)
- [[sodium arsenite results in increased abundance of Arsenic] co-treated with [manganese chloride results in increased abundance of Manganese]] results in decreased expression of HES1 mRNA (PMID 39836092)
- [sodium arsenate results in increased abundance of Arsenic] which results in increased expression of HES4 mRNA (PMID 32525701)
- [sodium arsenite results in increased abundance of Arsenic] which results in decreased expression of HES6 mRNA (PMID 39836092)
- [[sodium arsenite results in increased abundance of Arsenic] co-treated with [manganese chloride results in increased abundance of Manganese]] results in decreased expression of HEXA mRNA (PMID 39836092)
- [sodium arsenite results in increased abundance of Arsenic] which results in decreased expression of HEXA mRNA (PMID 39836092)
- [sodium arsenite results in increased abundance of Arsenic] which results in increased expression of HEXB mRNA (PMID 39836092)
- [[sodium arsenite results in increased abundance of Arsenic] co-treated with [manganese chloride results in increased abundance of Manganese]] results in decreased expression of HEXIM1 mRNA (PMID 39836092)
- [[sodium arsenite results in increased abundance of Arsenic] co-treated with [manganese chloride results in increased abundance of Manganese]] results in decreased expression of HGSNAT mRNA (PMID 39836092)
- [sodium arsenite results in increased abundance of Arsenic] which results in increased expression of HHAT mRNA (PMID 39836092)
- [[sodium arsenite results in increased abundance of Arsenic] co-treated with [manganese chloride results in increased abundance of Manganese]] results in increased expression of HHEX mRNA (PMID 39836092)
- [sodium arsenite results in increased abundance of Arsenic] which results in increased expression of HHEX mRNA (PMID 39836092)
- [[sodium arsenite results in increased abundance of Arsenic] co-treated with [manganese chloride results in increased abundance of Manganese]] results in decreased expression of HHIP mRNA (PMID 39836092)
- [sodium arsenite results in increased abundance of Arsenic] which results in decreased expression of HHIP mRNA (PMID 39836092)
- [[sodium arsenite results in increased abundance of Arsenic] co-treated with [manganese chloride results in increased abundance of Manganese]] results in decreased expression of HIBADH mRNA (PMID 39836092)
- [sodium arsenite results in increased abundance of Arsenic] which results in decreased expression of HIBADH mRNA (PMID 39836092)
- [Arsenic results in increased abundance of Reactive Oxygen Species] which results in increased expression of HIF1A protein (PMID 21687637)
- [[Arsenic results in increased abundance of Reactive Oxygen Species] which results in increased expression of HIF1A protein] which results in increased expression of VEGFA mRNA (PMID 21687637)
- [arsenic trichloride results in increased abundance of Arsenic] promotes the reaction [HIF1A protein binds to HSPA1B promoter] (PMID 35625704)
- diphenyleneiodonium inhibits the reaction [[Arsenic results in increased abundance of Reactive Oxygen Species] which results in increased expression of HIF1A protein] (PMID 21687637)
- diphenyleneiodonium inhibits the reaction [[[Arsenic results in increased abundance of Reactive Oxygen Species] which results in increased expression of HIF1A protein] which results in increased expression of VEGFA mRNA] (PMID 21687637)
- [Nickel co-treated with Arsenic] results in increased expression of HIF1A protein (PMID 16386771)
- [sodium arsenite results in increased abundance of Arsenic] which results in increased expression of HIKESHI mRNA (PMID 39836092)
- [sodium arsenite results in increased abundance of Arsenic] which results in increased expression of HINT1 mRNA (PMID 39836092)
- [[sodium arsenite results in increased abundance of Arsenic] co-treated with [manganese chloride results in increased abundance of Manganese]] results in decreased expression of HIP1 mRNA (PMID 39836092)
- [[sodium arsenite results in increased abundance of Arsenic] co-treated with [manganese chloride results in increased abundance of Manganese]] results in decreased expression of HIPK1 mRNA (PMID 39836092)
- [sodium arsenate results in increased abundance of Arsenic] which results in increased expression of HIPK2 mRNA (PMID 32525701)
- [sodium arsenite results in increased abundance of Arsenic] which results in decreased expression of HIPK3 mRNA (PMID 39836092)
- [sodium arsenite results in increased abundance of Arsenic] which results in increased expression of HIRIP3 mRNA (PMID 39836092)
- [[sodium arsenite results in increased abundance of Arsenic] co-treated with [manganese chloride results in increased abundance of Manganese]] results in decreased expression of HIVEP1 mRNA (PMID 39836092)
- [sodium arsenite results in increased abundance of Arsenic] which results in decreased expression of HIVEP2 mRNA (PMID 39836092)
- [sodium arsenate results in increased abundance of Arsenic] which results in increased expression of HK2 mRNA (PMID 32525701)
- [[sodium arsenite results in increased abundance of Arsenic] co-treated with [manganese chloride results in increased abundance of Manganese]] results in increased expression of HK2 mRNA (PMID 39836092)
- [sodium arsenite results in increased abundance of Arsenic] which results in increased expression of HK2 mRNA (PMID 39836092)
- [sodium arsenate results in increased abundance of Arsenic] which results in increased expression of HK2P1 mRNA (PMID 32525701)
- [sodium arsenite results in increased abundance of Arsenic] which results in decreased expression of HLA-B mRNA (PMID 39836092)
- HLA-DMA mRNA results in decreased susceptibility to Arsenic (PMID 17976673)
- [Arsenic results in increased abundance of Arsenicals] which affects the expression of HLA-DQA1 mRNA (PMID 28793237)
- HLA-DQB1 mRNA results in decreased susceptibility to Arsenic (PMID 17976673)
- HLA-DRB4 mRNA results in decreased susceptibility to Arsenic (PMID 17976673)
- [sodium arsenate results in increased abundance of Arsenic] which results in increased expression of HLA-G mRNA (PMID 32525701)
- [[sodium arsenite results in increased abundance of Arsenic] co-treated with [manganese chloride results in increased abundance of Manganese]] results in decreased expression of HLTF mRNA (PMID 39836092)
- [sodium arsenite results in increased abundance of Arsenic] which results in decreased expression of HLTF mRNA (PMID 39836092)
- [[sodium arsenite results in increased abundance of Arsenic] co-treated with [manganese chloride results in increased abundance of Manganese]] results in decreased expression of HMCES mRNA (PMID 39836092)
- [sodium arsenite results in increased abundance of Arsenic] which results in decreased expression of HMCES mRNA (PMID 39836092)
- [sodium arsenite results in increased abundance of Arsenic] which results in decreased expression of HMG20A mRNA (PMID 39836092)
- [[sodium arsenite results in increased abundance of Arsenic] co-treated with [manganese chloride results in increased abundance of Manganese]] results in decreased expression of HMGB2 mRNA (PMID 39836092)
- [sodium arsenite results in increased abundance of Arsenic] which results in decreased expression of HMGB2 mRNA (PMID 39836092)
- [[sodium arsenite results in increased abundance of Arsenic] co-treated with [manganese chloride results in increased abundance of Manganese]] results in decreased expression of HMGCR mRNA (PMID 39836092)
- [sodium arsenite results in increased abundance of Arsenic] which results in decreased expression of HMGCR mRNA (PMID 39836092)
- [[sodium arsenite results in increased abundance of Arsenic] co-treated with [manganese chloride results in increased abundance of Manganese]] results in decreased expression of HMGCS1 mRNA (PMID 39836092)
- [sodium arsenite results in increased abundance of Arsenic] which results in decreased expression of HMGCS1 mRNA (PMID 39836092)
- [Arsenic co-treated with Selenium] results in increased expression of HMOX1 mRNA (PMID 20478284)
- [Arsenic co-treated with Selenium] results in increased expression of HMOX1 protein (PMID 20478284)
- Arsenic inhibits the reaction [Arsenic results in decreased expression of HMOX1 mRNA] (PMID 36861143)
- Arsenic inhibits the reaction [benzyloxycarbonylleucyl-leucyl-leucine aldehyde results in increased ubiquitination of HMOX1 protein] (PMID 35821281)
- Arsenic inhibits the reaction [[USP7 protein mutant form co-treated with benzyloxycarbonylleucyl-leucyl-leucine aldehyde] results in increased ubiquitination of HMOX1 protein] (PMID 35821281)
- Arsenic inhibits the reaction [USP7 protein results in increased ubiquitination of HMOX1 protein] (PMID 35821281)
- Arsenic promotes the reaction [benzyloxycarbonylleucyl-leucyl-leucine aldehyde promotes the reaction [HMOX1 protein binds to USP7 protein]] (PMID 35821281)
- Arsenic promotes the reaction [[USP7 protein co-treated with benzyloxycarbonylleucyl-leucyl-leucine aldehyde] results in increased ubiquitination of HMOX1 protein] (PMID 35821281)
- [Arsenic results in decreased activity of USP7 protein] which results in decreased ubiquitination of HMOX1 protein (PMID 35821281)
- [Arsenic Trioxide results in increased abundance of Arsenic] which results in increased expression of HMOX1 mRNA (PMID 33434570)
- [Arsenic Trioxide results in increased abundance of Arsenic] which results in increased expression of HMOX1 protein (PMID 33434570)
- [Copper co-treated with [arsenic trichloride results in increased abundance of Arsenic]] results in increased expression of HMOX1 mRNA (PMID 35809665)
- ferulic acid inhibits the reaction [[sodium arsenite results in increased abundance of Arsenic] which results in decreased expression of HMOX1 protein] (PMID 38881217)
- HMOX1 gene polymorphism affects the susceptibility to Arsenic (PMID 20708634, 20796278)
- IGF2BP3 protein affects the reaction [Arsenic results in increased expression of HMOX1 protein] (PMID 38723480)
- ML-792 inhibits the reaction [Arsenic results in increased expression of HMOX1 protein] (PMID 38723480)
- NFE2L2 protein affects the reaction [[sodium arsenate results in increased abundance of Arsenic] which results in increased expression of HMOX1 protein] (PMID 32525701)
- P5091 inhibits the reaction [Arsenic results in increased expression of HMOX1 protein] (PMID 35821281)
- SENP1 protein affects the reaction [Arsenic results in increased expression of HMOX1 protein] (PMID 38723480)
- SENP6 protein affects the reaction [Arsenic results in increased expression of HMOX1 protein] (PMID 38723480)
- [sodium arsenate results in increased abundance of Arsenic] which results in increased expression of HMOX1 mRNA (PMID 32525701, 33434570)
- [sodium arsenate results in increased abundance of Arsenic] which results in increased expression of HMOX1 protein (PMID 32525701, 33434570)
- [[sodium arsenite results in increased abundance of Arsenic] co-treated with [manganese chloride results in increased abundance of Manganese]] results in increased expression of HMOX1 mRNA (PMID 39836092)
- [sodium arsenite results in increased abundance of Arsenic] which results in decreased expression of HMOX1 protein (PMID 38881217)
- [sodium arsenite results in increased abundance of Arsenic] which results in increased expression of HMOX1 mRNA (PMID 33434570, 39836092)
- [sodium arsenite results in increased abundance of Arsenic] which results in increased expression of HMOX1 protein (PMID 33434570)
- SQSTM1 protein affects the reaction [[sodium arsenate results in increased abundance of Arsenic] which results in increased expression of HMOX1 protein] (PMID 32525701)
- USP7 protein affects the reaction [Arsenic inhibits the reaction [benzyloxycarbonylleucyl-leucyl-leucine aldehyde results in increased ubiquitination of HMOX1 protein]] (PMID 35821281)
- USP7 protein affects the reaction [Arsenic results in increased expression of HMOX1 protein] (PMID 35821281)
- USP7 protein mutant form inhibits the reaction [Arsenic results in decreased ubiquitination of HMOX1 protein] (PMID 35821281)
- [Water Pollutants, Chemical co-treated with Arsenic] results in increased expression of HMOX1 mRNA (PMID 26472158)
- [[sodium arsenite results in increased abundance of Arsenic] co-treated with [manganese chloride results in increased abundance of Manganese]] results in increased expression of HNRNPCL1 mRNA (PMID 39836092)
- [sodium arsenite results in increased abundance of Arsenic] which results in decreased expression of HNRNPD mRNA (PMID 39836092)
- [sodium arsenite results in increased abundance of Arsenic] which results in decreased expression of HNRNPF mRNA (PMID 39836092)
- [[sodium arsenite results in increased abundance of Arsenic] co-treated with [manganese chloride results in increased abundance of Manganese]] results in increased expression of HOMER1 mRNA (PMID 39836092)
- [[sodium arsenite results in increased abundance of Arsenic] co-treated with [manganese chloride results in increased abundance of Manganese]] results in decreased expression of HOMER2 mRNA (PMID 39836092)
- [sodium arsenite results in increased abundance of Arsenic] which results in decreased expression of HOOK3 mRNA (PMID 39836092)
- [sodium arsenate results in increased abundance of Arsenic] which results in decreased expression of HOPX mRNA (PMID 32525701)
- [sodium arsenite results in increased abundance of Arsenic] which results in decreased expression of HOXA11 mRNA (PMID 39836092)
- [[sodium arsenite results in increased abundance of Arsenic] co-treated with [manganese chloride results in increased abundance of Manganese]] results in decreased expression of HOXA13 mRNA (PMID 39836092)
- [sodium arsenite results in increased abundance of Arsenic] which results in decreased expression of HOXA13 mRNA (PMID 39836092)
- [[sodium arsenite results in increased abundance of Arsenic] co-treated with [manganese chloride results in increased abundance of Manganese]] results in decreased expression of HOXA5 mRNA (PMID 39836092)
- [sodium arsenite results in increased abundance of Arsenic] which results in decreased expression of HOXA5 mRNA (PMID 39836092)
- [sodium arsenite results in increased abundance of Arsenic] which results in decreased expression of HOXC13 mRNA (PMID 39836092)
- [sodium arsenite results in increased abundance of Arsenic] which results in decreased expression of HOXC8 mRNA (PMID 39836092)
- [[sodium arsenite results in increased abundance of Arsenic] co-treated with [manganese chloride results in increased abundance of Manganese]] results in decreased expression of HOXD3 mRNA (PMID 39836092)
- [sodium arsenite results in increased abundance of Arsenic] which results in decreased expression of HPCAL1 mRNA (PMID 39836092)
- [sodium arsenite results in increased abundance of Arsenic] which results in decreased expression of HPF1 mRNA (PMID 39836092)
- [sodium arsenate results in increased abundance of Arsenic] which results in decreased expression of HPGD mRNA (PMID 32525701)
- [[sodium arsenite results in increased abundance of Arsenic] co-treated with [manganese chloride results in increased abundance of Manganese]] results in decreased expression of HPS5 mRNA (PMID 39836092)
- [sodium arsenite results in increased abundance of Arsenic] which results in decreased expression of HPS5 mRNA (PMID 39836092)
- [sodium arsenate results in increased abundance of Arsenic] which results in decreased expression of HPSE mRNA (PMID 32525701)
- [sodium arsenate results in increased abundance of Arsenic] which results in increased expression of HROB mRNA (PMID 32525701)
- [sodium arsenate results in increased abundance of Arsenic] which results in increased expression of HS3ST2 mRNA (PMID 32525701)
- [[sodium arsenite results in increased abundance of Arsenic] co-treated with [manganese chloride results in increased abundance of Manganese]] results in increased expression of HS3ST3A1 mRNA (PMID 39836092)
- [sodium arsenite results in increased abundance of Arsenic] which results in increased expression of HS3ST3A1 mRNA (PMID 39836092)
- [[sodium arsenite results in increased abundance of Arsenic] co-treated with [manganese chloride results in increased abundance of Manganese]] results in increased expression of HS3ST3B1 mRNA (PMID 39836092)
- [[sodium arsenite results in increased abundance of Arsenic] co-treated with [manganese chloride results in increased abundance of Manganese]] results in decreased expression of HS6ST1 mRNA (PMID 39836092)
- [sodium arsenite results in increased abundance of Arsenic] which results in decreased expression of HS6ST1 mRNA (PMID 39836092)
- [sodium arsenite results in increased abundance of Arsenic] which results in increased expression of HSD17B10 mRNA (PMID 39836092)
- [sodium arsenite results in increased abundance of Arsenic] which results in increased expression of HSD17B12 mRNA (PMID 39836092)
- [sodium arsenate results in increased abundance of Arsenic] which results in increased expression of HSD17B2 mRNA (PMID 32525701)
- [sodium arsenate results in increased abundance of Arsenic] which results in decreased expression of HSD17B8 mRNA (PMID 32525701)
- [[sodium arsenite results in increased abundance of Arsenic] co-treated with [manganese chloride results in increased abundance of Manganese]] results in increased expression of HSF1 mRNA (PMID 39836092)
- [sodium arsenite results in increased abundance of Arsenic] which results in increased expression of HSF1 mRNA (PMID 39836092)
- [sodium arsenite results in increased abundance of Arsenic] which results in increased expression of HSF2BP mRNA (PMID 39836092)
- [[sodium arsenite results in increased abundance of Arsenic] co-treated with [manganese chloride results in increased abundance of Manganese]] results in increased expression of HSP90AA1 mRNA (PMID 39836092)
- [sodium arsenite results in increased abundance of Arsenic] which results in increased expression of HSP90AA1 mRNA (PMID 39836092)
- [Copper co-treated with [arsenic trichloride results in increased abundance of Arsenic]] results in decreased expression of HSP90B1 mRNA (PMID 35809665)
- [Palmitic Acid co-treated with Arsenic] affects the expression of HSPA12A mRNA (PMID 33736254)
- [[sodium arsenite results in increased abundance of Arsenic] co-treated with [manganese chloride results in increased abundance of Manganese]] results in increased expression of HSPA13 mRNA (PMID 39836092)
- [sodium arsenite results in increased abundance of Arsenic] which results in increased expression of HSPA14 mRNA (PMID 39836092)
- [sodium arsenate results in increased abundance of Arsenic] which results in increased expression of HSPA1A mRNA (PMID 32525701)
- [arsenic trichloride results in increased abundance of Arsenic] promotes the reaction [NFE2L2 protein binds to HSPA1B gene] (PMID 35625704)
- [arsenic trichloride results in increased abundance of Arsenic] promotes the reaction [NFE2L2 protein binds to HSPA1B promoter] (PMID 35625704)
- [arsenic trichloride results in increased abundance of Arsenic] which results in increased expression of HSPA1B protein (PMID 35625704)
